Curated chemical-gene interactions, Comparative Toxicogenomics Database
Organism: Cavia porcellus

The compound results in increased activity of protein:
- ACHE (PMID 3697337)

Compound: Chenodeoxycholic Acid (MeSH D002635)
